Peptidoglycan biosynthesis in Bacillus cereus (strain ATCC 10987 / NRS 248)

Class: Cell wall biogenesis

Member: Phospho-N-acetylmuramoyl-pentapeptide-transferase, gene mraY (BCE_3959), UniProt Q732F5, EC 2.7.8.13
  UDP-N-acetyl-alpha-D-muramoyl-L-alanyl-gamma-D-glutamyl-meso-2,6-diaminopimeloyl-D-alanyl-D-alanine + di-trans,octa-cis-undecaprenyl phosphate = di-trans,octa-cis-undecaprenyl diphospho-N-acetyl-alpha-D-muramoyl-L-alanyl-D-glutamyl-meso-2,6-diaminopimeloyl-D-alanyl-D-alanine + UMP [RHEA:28386]
  Cofactors: Mg(2+)
  Location: Cell membrane; Multi-pass membrane protein
  Function: Catalyzes the initial step of the lipid cycle reactions in the biosynthesis of the cell wall peptidoglycan: transfers peptidoglycan precursor phospho-MurNAc-pentapeptide from UDP-MurNAc-pentapeptide onto the lipid carrier undecaprenyl phosphate, yielding undecaprenyl-pyrophosphoryl-MurNAc-pentapeptide, known as lipid I.
  Evidence for the pathway: by sequence model
Member: UDP-N-acetylglucosamine 1-carboxyvinyltransferase 1, gene murA1 (BCE_5412), UniProt Q72XG6, EC 2.5.1.7
  phosphoenolpyruvate + UDP-N-acetyl-alpha-D-glucosamine = UDP-N-acetyl-3-O-(1-carboxyvinyl)-alpha-D-glucosamine + phosphate [RHEA:18681]
  Location: Cytoplasm
  Function: Cell wall formation. Adds enolpyruvyl to UDP-N-acetylglucosamine.
  Evidence for the pathway: by sequence model
Member: UDP-N-acetylglucosamine 1-carboxyvinyltransferase 2, gene murA2 (BCE_5463), UniProt Q72XB5, EC 2.5.1.7
  phosphoenolpyruvate + UDP-N-acetyl-alpha-D-glucosamine = UDP-N-acetyl-3-O-(1-carboxyvinyl)-alpha-D-glucosamine + phosphate [RHEA:18681]
  Location: Cytoplasm
  Evidence for the pathway: by sequence model
Member: UDP-N-acetylenolpyruvoylglucosamine reductase 1, gene murB1 (BCE_3955), UniProt Q732F9, EC 1.3.1.98
  UDP-N-acetyl-alpha-D-muramate + NADP(+) = UDP-N-acetyl-3-O-(1-carboxyvinyl)-alpha-D-glucosamine + NADPH + H(+) [RHEA:12248]
  Cofactors: FAD
  Location: Cytoplasm
  Evidence for the pathway: by sequence model
Member: UDP-N-acetylenolpyruvoylglucosamine reductase 2, gene murB2 (BCE_5212), UniProt Q72Y09, EC 1.3.1.98
  UDP-N-acetyl-alpha-D-muramate + NADP(+) = UDP-N-acetyl-3-O-(1-carboxyvinyl)-alpha-D-glucosamine + NADPH + H(+) [RHEA:12248]
  Cofactors: FAD
  Location: Cytoplasm
  Function: Cell wall formation.
  Evidence for the pathway: by sequence model
Member: UDP-N-acetylmuramate--L-alanine ligase, gene murC (BCE_4830), UniProt P61675, EC 6.3.2.8
  UDP-N-acetyl-alpha-D-muramate + L-alanine + ATP = UDP-N-acetyl-alpha-D-muramoyl-L-alanine + ADP + phosphate + H(+) [RHEA:23372]
  Location: Cytoplasm
  Evidence for the pathway: by sequence model
Member: UDP-N-acetylmuramoylalanine--D-glutamate ligase, gene murD (BCE_3958), UniProt Q732F6, EC 6.3.2.9
  UDP-N-acetyl-alpha-D-muramoyl-L-alanine + D-glutamate + ATP = UDP-N-acetyl-alpha-D-muramoyl-L-alanyl-D-glutamate + ADP + phosphate + H(+) [RHEA:16429]
  Location: Cytoplasm
  Evidence for the pathway: by sequence model
Member: UDP-N-acetylglucosamine--N-acetylmuramyl-(pentapeptide) pyrophosphoryl-undecaprenol N-acetylglucosamine transferase 1, gene murG1 (BCE_3956), UniProt Q732F8, EC 2.4.1.227
  di-trans,octa-cis-undecaprenyl diphospho-N-acetyl-alpha-D-muramoyl-L-alanyl-D-glutamyl-meso-2,6-diaminopimeloyl-D-alanyl-D-alanine + UDP-N-acetyl-alpha-D-glucosamine = di-trans,octa-cis-undecaprenyl diphospho-[N-acetyl-alpha-D-glucosaminyl-(1->4)]-N-acetyl-alpha-D-muramoyl-L-alanyl-D-glutamyl-meso-2,6-diaminopimeloyl-D-alanyl-D-alanine + UDP + H(+) [RHEA:31227]
  Location: Cell membrane; Peripheral membrane protein; Cytoplasmic side
  Function: Cell wall formation. Catalyzes the transfer of a GlcNAc subunit on undecaprenyl-pyrophosphoryl-MurNAc-pentapeptide (lipid intermediate I) to form undecaprenyl-pyrophosphoryl-MurNAc-(pentapeptide)GlcNAc (lipid intermediate II).
  Evidence for the pathway: by sequence model
Member: UDP-N-acetylglucosamine--N-acetylmuramyl-(pentapeptide) pyrophosphoryl-undecaprenol N-acetylglucosamine transferase 2, gene murG2 (BCE_4331), UniProt Q730T5, EC 2.4.1.227
  di-trans,octa-cis-undecaprenyl diphospho-N-acetyl-alpha-D-muramoyl-L-alanyl-D-glutamyl-meso-2,6-diaminopimeloyl-D-alanyl-D-alanine + UDP-N-acetyl-alpha-D-glucosamine = di-trans,octa-cis-undecaprenyl diphospho-[N-acetyl-alpha-D-glucosaminyl-(1->4)]-N-acetyl-alpha-D-muramoyl-L-alanyl-D-glutamyl-meso-2,6-diaminopimeloyl-D-alanyl-D-alanine + UDP + H(+) [RHEA:31227]
  Location: Cell membrane; Peripheral membrane protein; Cytoplasmic side
  Evidence for the pathway: by sequence model
Member: Glutamate racemase, gene murI (BCE_4589), UniProt O31332, EC 5.1.1.3
  L-glutamate = D-glutamate [RHEA:12813]
  Function: Provides the (R)-glutamate required for cell wall biosynthesis.
  Evidence for the pathway: by sequence model
